Abca4 (MGI:MGI:109424)
GO-CAM causal activity model. Organism: Mus musculus.

Annotated activities:
- Abca4 has ATPase-coupled intramembrane lipid carrier activity [mutant phenotype: PMID 10412977]
- Abca4 has ATPase-coupled transmembrane transporter activity [author statement supported by traceable reference: PMID 9202155]
- Abca4 has N-retinylidene-phosphatidylethanolamine flippase activity [mutant phenotype: PMID 10412977]
- Abca4 acts causally upstream of or within photoreceptor cell maintenance (occurs in macula of retina) [mutant phenotype: PMID 11431429]
- Abca4 acts causally upstream of or within visual perception [mutant phenotype: PMID 10412977]
- Abca4 acts causally upstream of or within phospholipid transfer to membrane [mutant phenotype: PMID 10412977]
Other statements:
- Abca4 (located in photoreceptor outer segment (part of retina)) [direct assay: PMID 23943788]
- Abca4 (located in plasma membrane) [author statement supported by traceable reference: PMID 9202155]